Pyruvate Fermentation to Acetoin (MetaCyc pathway class)

ModelSEED biochemistry holds 8 reactions in this class.

Broader classes: Fermentation of Pyruvate; ; Generation of Precursor Metabolite and Energy

Pathways whose reactions all fall in this class (5):
- acetaldehyde biosynthesis II (1 reactions)
- pyruvate fermentation to (R)-acetoin I (3 reactions)
- pyruvate fermentation to (R)-acetoin II (2 reactions)
- pyruvate fermentation to (S)-acetoin (3 reactions)
- pyruvate fermentation to acetoin III (3 reactions)